MNXR148078: ATP:nucleoside-5'-phosphate pyrophosphotransferase

Reaction: ATP + Nucleoside 5'-phosphate = AMP + 5'-Phosphonucleoside 3'-diphosphate
Not balanced or not checked.
Compounds:
- ATP (MNXM3; chebi:30616), C10H12N5O13P3, charge -4, SMILES NC1=NC=NC2=C1N=CN2[C@@H]1O[C@H](COP(=O)([O-])OP(=O)([O-])OP(=O)([O-])[O-])[C@@H](O)[C@H]1O
- Nucleoside 5'-phosphate (MNXM737910; keggC:C01117), C5H10O7P*, charge 0, SMILES [*][C@@H]1O[C@H](COP(=O)(O)O)[C@@H](O)[C@H]1O
- AMP (MNXM728294; chebi:456215), C10H12N5O7P, charge -2, SMILES NC1=NC=NC2=C1N=CN2[C@@H]1O[C@H](COP(=O)([O-])[O-])[C@@H](O)[C@H]1O
- 5'-Phosphonucleoside 3'-diphosphate (MNXM739530; keggC:C04292), C5H12O13P3*, charge 0, SMILES [*][C@@H]1O[C@H](COP(=O)(O)O)[C@@H](OP(=O)(O)OP(=O)(O)O)[C@H]1O
EC numbers: 2.7.6.4 (nucleotide diphosphokinase)

The same reaction in each source database:
- KEGG R03258 (ATP:nucleoside-5'-phosphate pyrophosphotransferase): ATP + Nucleoside 5'-phosphate <=> AMP + 5'-Phosphonucleoside 3'-diphosphate
